Pathway figure: DEGs involved in JNK pathway in Tg(RE:HSE:EGFP)
Paper: RUNX1-Evi-1 fusion gene inhibited differentiation and apoptosis in myelopoiesis: an in vivo study. Lijing Shen, et al. BMC Cancer. 2015;15:970. PMC4682245, F5
Automatic matches of the figure's words to Homo sapiens gene names (unchecked): FLNA, JUND, ATF2, ELK1, MAX, MEF2C
Automatic matches of the figure's words to Mus musculus gene names (unchecked): Flna, tp, Jund, Max, Mef2c

Caption: DEGs involved in JNK pathway in Tg(RE:HSE:EGFP). Using Agilent microarray analysis, compared with WT at 3dpf, it showed that RUNX1-Evi-1 could down-regulate some crucial genes in JNK pathway, including c-JUN, ATF-2, Elk-1, and GADD153. MKK7 is a functional gene in MAPK pathway, which was also down-regulated in this model. The signaling pathways were analyzed and summarized by NIH-DAVID software (in KEGG) and the differentially expressed genes were marked with red star in the automatically generated figure. Western blot was further confirmed that JNK and cleaved p-JNK expression were inhibited in Tg(RE:HSE:EGFP) F2 generation
